Molecular Mechanisms of Notopterygii rhizoma Et Radix for Treating Arrhythmia Based on Network Pharmacology
Molecular Mechanisms of Notopterygii rhizoma Et Radix for Treating Arrhythmia Based on Network Pharmacology. Penglu Wei, et al. Comb Chem High Throughput Screen. 2023 Apr 4;26(8):1560-1570. PMC10242764, F7

The p53 signaling pathway (KEGG database). Core receptors are shown in yellow, and other protein targets are in green.

Text mining of the figure suggests these Homo sapiens genes: ATM, ATR, BAX, AIFM2, CDK2, PERP, PTEN, BID, COP1, MDM2, CASP9, CASP3, MTOR
